Relations of Homo sapiens ZNF587B in Comparative Toxicogenomics Database, through Pathway Commons

ZNF587B is affected by 17beta-estradiol [PMID 31614463]; Delta(9)-tetrahydrocannabinol [PMID 29691375]; Lactic Acid [PMID 30851411]; N(alpha)-methyl-L-tryptophan [PMID 31054353]; acrolein [PMID 32699268]; alpha-pinene [PMID 32699268]; avobenzone [PMID 31016361]; bisphenol A [PMID 29275510]; iron dichloride [PMID 35984750]; methotrexate [PMID 24449571]; niclosamide [PMID 36318118]; ozone [PMID 32699268]; trichostatin A [PMID 28542535]; urethane [PMID 28818685]; valproic acid [PMID 23179753]; volatile organic compound [PMID 32699268].